Cell death pathways currently implicated in motor neuron cell death in ALS and related miRNAs
MicroRNAs as regulators of cell death mechanisms in amyotrophic lateral sclerosis. Delia Gagliardi, et al. J Cell Mol Med. 2019 Mar;23(3):1647-1656. PMC6378226, Figure 1

Cell death pathways currently implicated in motor neuron cell death in ALS and related miRNAs. (A) Extrinsic apoptosis. Fas ligand (FASL) activation of the cognate FAS death receptor induces intracellular formation of the death‐inducing signalling complex (DISC), which in turn interacts with Fas‐associated protein with death domain (FADD) through their death effector domains, inducing the recruitment and dissociation of pro‐caspase‐8 from the DISC. Activated caspase‐8 initiates the caspase cascade and leads to apoptosis through caspase‐3 activation. miR‐375 can promote the extrinsic pathway by various mechanisms. miR‐375, miR‐125b, and miR‐27a/b can inhibit the extrinsic pathway by silencing p53. miR‐21 can inhibit the extrinsic pathway by targeting FasL. (B) Intrinsic apoptosis. Following cytotoxic stimuli, pro‐apoptotic BH3‐only proteins silence the anti‐apoptotic protein BCL2, effectively allowing BAX and BAK to dimerize. This dimerization makes the outer mitochondrial membrane permeable and allows cytochrome_c (cyt_c) release into the cytoplasm. The cyt_c binding to apoptotic protease activating factor‐1 (Apaf‐1) prompts formation of the apoptosome, which activates caspase‐9 and the caspase cascade, in which apoptosis is ultimately driven by caspase‐3 activation. MiR‐125b, miR‐155, miR‐365, miR‐24, miR‐1, and miR‐21 promote apoptosis by silencing BCL2. MiR‐133a inhibits apoptosis by silencing caspase‐9. MiR‐23, miR‐27, miR‐1, miR‐21, and miR‐26 inhibit intrinsic apoptosis, and miR‐23 has also pro‐apoptotic properties. (C) Necroptosis. Necroptosis is favoured by low levels of caspase‐8, combined with sufficient concentrations of receptor‐interacting protein 3 (RIP3) and mixed lineage kinase domain like pseudokinase (MLKL). Following tumour necrosis factor receptor 1 (TNFR1) stimulation by tumour necrosis factor (TNF), RIP1 interacts with RIP3, and its phosphorylation is activated MLKL. They form a complex called the necrosome, which causes cell membrane rupture. miR‐155 inhibits necroptosis by silencing RIP1

Automatic matches of the figure's words to Homo sapiens gene names (unchecked): FAS, FADD, CASP8, MLKL, CASP3, CASP9, BAX
